Regulon: MntR regulon
Species: Chloroflexus aggregans DSM 9485
Database: RegPrecise 3
Biological process: Manganese homeostasis
Effector: Manganese ion, (Mn2+)
Regulator family: DtxR
Regulator locus tag: Cagg_1173
Regulog: MntR - Chloroflexia
Regulator type: Transcription factor
Regulation mode: repressor
Size: 5 genes in 2 operons
Method: comparative genomics reconstruction; positions are relative to the first gene's start codon

Regulated operons:
- mntH. Site: AATTTAGGGAATACTAAAAA at -74 (score 5.6). Genes: mntH (Cagg_1154): Manganese transport protein MntH, NRAMP family.
- mntA-mntB-mntC-mntD. Site: ATTTTAGGTTAGGCTAAAAT at -38 (score 6). Genes: mntA (Cagg_3553): Manganese ABC transporter, periplasmic-binding protein; mntB (Cagg_3554): Manganese ABC transporter, ATP-binding protein; mntC (Cagg_3555): Manganese ABC transporter, inner membrane permease protein; mntD (Cagg_3556): Manganese ABC transporter, inner membrane permease protein.
